Acp2, acid phosphatase 2, lysosomal (Rattus norvegicus)
=======================================================

Lipid-related gene in the LIPID MAPS Proteome Database (LMP012388). Gene ID 24162. UniProt Q642D2.

Synonyms: LAP;
Alternate names: lysosomal acid phosphatase; Acid phosphatase 2, lysozymal; LMW-PTP-II low molecular weight phosphotyrosine protein phosphatase isozyme 2;
Map Location: 3q24
Summary: catalyzes the hydrolysis of p-nitrophenyl phosphate; may play a role in synaptic transmission [RGD, Feb 2006]
KEGG pathways: Lysosome; Riboflavin metabolism
GO function: acid phosphatase activity (IEA)
GO process: lysosome organization (IEA); skeletal system development (IEA)
GO component: extracellular vesicular exosome (IEA); lysosome (IEA); membrane (IEA)
Domains: Histidine phosphatase superfamily; Histidine phosphatase superfamily, clade-2